Reaction: Dihydrophloroglucinol + H2O <=> 3-Hydroxy-5-oxohexanoate
KEGG reaction R07831

[Equation]
Dihydrophloroglucinol + H2O <=> 3-Hydroxy-5-oxohexanoate

[Compounds]
* H2O (C00001, H2O)
* Dihydrophloroglucinol (C06719, C6H8O3)
* 3-Hydroxy-5-oxohexanoate (C16272, C6H10O4)

[Substrate-product pairs]
* Dihydrophloroglucinol / 3-Hydroxy-5-oxohexanoate (RC02010)

[Pathways]
* Aminobenzoate degradation (map00627)
* Microbial metabolism in diverse environments (map01120)

[Enzymes]
* (EC 3.7.1.-)

[Comment]
* dihydrophloroglucinol hydrolase
